Organism: Xanthomonas oryzae pv. oryzae (strain MAFF 311018)

Sub-pathway: CMP-3-deoxy-D-manno-octulosonate from 3-deoxy-D-manno-octulosonate and CTP
Step 1 of 1: 3-deoxy-manno-octulosonate cytidylyltransferase, gene kdsB (XOO2173), UniProt Q2P3E9, EC 2.7.7.38
  3-deoxy-alpha-D-manno-oct-2-ulosonate + CTP = CMP-3-deoxy-beta-D-manno-octulosonate + diphosphate [RHEA:23448]
  Location: Cytoplasm
  Evidence for the pathway: by sequence model

Pathway: CMP-3-deoxy-D-manno-octulosonate biosynthesis (nucleotide-sugar biosynthesis) in Xanthomonas oryzae pv. oryzae (strain MAFF 311018).
